# Saponarin
KEGG compound C08064
Also called: Isovitexin-7-O-beta-D-glucopyranoside

## Properties
- Formula: C27H30O15
- Exact mass: 594.1585
- Mol weight: 594.52

## Classification
- Lipids > PK  Polyketides > PK12 Flavonoids > PK1211 Flavones and Flavonols
- Phytochemical compounds > Flavonoids > Flavonoids > Flavones
- Glycosides > C-glycosides

## Cross-references
- CAS: 20310-89-8
- PubChem: 10264
- ChEBI: 75439
- LIPIDMAPS: LMPK12110292
- KNApSAcK: C00006224
- NIKKAJI: J94.482C
